References for The Pentraxin (Pentraxin) Family (TC 1.C.92)

Harrington, J.M., H.T. Chou, T. Gutsmann, C. Gelhaus, H. Stahlberg, M. Leippe, and P.B. Armstrong. (2008). Membrane pore formation by pentraxin proteins from Limulus, the American horseshoe crab. Biochem. J. 413: 305-313.
Lee, S.J., M. Wei, C. Zhang, S. Maxeiner, C. Pak, S. Calado Botelho, J. Trotter, F.H. Sterky, and T.C. Südhof. (2017). Presynaptic Neuron.al Pentraxin Receptor Organizes Excitatory and Inhibitory Synapses. J. Neurosci. 37: 1062-1080.
Matthews, P.M., A. Pinggera, D. Kampjut, and I.H. Greger. (2021). Biology of AMPA receptor interacting proteins - From biogenesis to synaptic plasticity. Neuropharmacology 197: 108709.